# SOHLH2 (spermatogenesis and oogenesis specific basic helix-loop-helix 2)

Organism: Homo sapiens
Source: OmniPath curated transcription factor targets

Targets, with the resources that list them (1):
- KIT (KIT proto-oncogene, receptor tyrosine kinase): CollecTRI, ExTRI, GOA, SIGNOR; PMID 22328502
